MNXR194657: reaction in the MetaNetX namespace

Reaction: (S)-lactate + L-phenylalanine = N-[(S)-lactoyl]-L-phenylalanine + H2O
Mass and charge balanced.
Compounds:
- (S)-lactate (MNXM1371363; chebi:16651), C3H5O3, charge -1, SMILES C[C@H](O)C(=O)[O-]
- L-phenylalanine (MNXM741664; chebi:58095), C9H11NO2, charge 0, SMILES [NH3+][C@@H](CC1=CC=CC=C1)C(=O)[O-]
- N-[(S)-lactoyl]-L-phenylalanine (MNXM587766; chebi:167456), C12H14NO4, charge -1, SMILES C[C@H](O)C(=O)N[C@@H](CC1=CC=CC=C1)C(=O)[O-]
- H2O (WATER; mnx:WATER), H2O, charge 0, SMILES [H]O[H]

The same reaction in each source database:
- Rhea 66724: (S)-lactate + L-phenylalanine = N-[(S)-lactoyl]-L-phenylalanine + H2O
